# threonine efflux protein
KEGG ortholog K05835
Symbol: rhtC

## Functional classification
- KEGG Orthology (KO) > Brite Hierarchies > Protein families: signaling and cellular processes > Transporters
- Transporters > Other transporters > Electrochemical potential-driven transporters

## Genes in model organisms
- Escherichia coli K-12 MG1655: rhtC

## Cross-references
- COG: COG1280
- TC: 2.A.76.1.2

## References
- Zakataeva NP et al. The novel transmembrane Escherichia coli proteins involved in the amino acid efflux. FEBS Lett 452:228-32 (1999) PMID:10386596
